arabitol
Homo sapiens, Comparative Toxicogenomics Database, MeSH C014999

Effects on cell and tissue processes:
- [Hydrogen Peroxide affects carbohydrate metabolic process] which results in increased abundance of arabitol, in Myocytes, Cardiac, Cell Line, Transformed (PMID 35227738)
- [sodium arsenite affects carbohydrate metabolic process] which results in increased abundance of arabitol, in Hep G2 Cells (PMID 38734222)
